125-L-serine-2-133-interleukin 2 (human reduced)
Type: small molecule
Organism: Homo sapiens
Identifier: SID:46508054

Targets:
1. 125-L-serine-2-133-interleukin 2 (human reduced) (small molecule) up-regulates the activity of IL2RA by chemical activation. PMID 18031103
2. 125-L-serine-2-133-interleukin 2 (human reduced) (small molecule) up-regulates the activity of IL2RB by chemical activation. PMID 18031103
3. 125-L-serine-2-133-interleukin 2 (human reduced) (small molecule) up-regulates the activity of IL2RG by chemical activation. PMID 18031103